MNXR120861: reaction in the MetaNetX namespace

Reaction: a [PTS enzyme I]-L-histidine (MNXM145532) + phosphoenolpyruvate (MNXM73) = a [PTS enzyme I]-Npi-phospho-L-histidine (MNXM145533) + pyruvate (MNXM23)
Mass and charge balanced.
Compounds:
- a [PTS enzyme I]-L-histidine (MNXM145532; metacycM:PTS-I-Histidines), C6H7N3O*2, charge 0, SMILES [*]N[C@@H](CC1=CNC=N1)C([*])=O
- phosphoenolpyruvate (MNXM73; chebi:58702), C3H2O6P, charge -3, SMILES C=C(OP(=O)([O-])[O-])C(=O)[O-]
- a [PTS enzyme I]-Npi-phospho-L-histidine (MNXM145533; metacycM:PTS-I-pi-phospho-L-histidines), C6H6N3O4P*2, charge -2, SMILES [*]N[C@@H](CC1=CN=CN1P(=O)([O-])[O-])C([*])=O
- pyruvate (MNXM23; chebi:15361), C3H3O3, charge -1, SMILES CC(=O)C(=O)[O-]

The same reaction in each source database:
- MetaCyc RXN-17354: phosphoenolpyruvate + a [PTS enzyme I]-L-histidine => pyruvate + a [PTS enzyme I]-Npi-phospho-L-histidine
